TCAP
Type: protein
Organism: Homo sapiens
Identifier: O15273
Protein name: Telethonin

Targets:
TCAP up-regulates the activity of Sarcomere_organization (phenotype) by binding. PMID 9804419
TCAP up-regulates the activity of TTN by binding. PMID 32937135